Organism: Streptococcaceae
Source: RegPrecise 3
Regulator type: Transcription factor
Regulation mode: repressor
Genomes: Streptococcus pyogenes M1 GAS (10 genes); Streptococcus pneumoniae TIGR4 (9 genes); Streptococcus agalactiae 2603V/R (10 genes); Streptococcus mutans UA159 (8 genes); Streptococcus uberis 0140J (8 genes); Lactococcus lactis subsp. cremoris SK11 (4 genes); Lactococcus lactis subsp. lactis Il1403 (4 genes); Streptococcus thermophilus CNRZ1066 (3 genes); Streptococcus mitis B6 (11 genes); Streptococcus sanguinis SK36 (11 genes); Streptococcus suis 05ZYH33 (14 genes); Streptococcus gordonii str. Challis substr. CH1 (11 genes); Streptococcus dysgalactiae subsp. equisimilis GGS_124 (8 genes); Streptococcus equi subsp. zooepidemicus MGCS10565 (10 genes); Streptococcus gallolyticus UCN34 (11 genes)
Most common sites: TTCTGCAAGCGGTTGCATAA, TTATGCAACCGCTTGCAGAA, AAAGGAAAACGTTTGCGTTT, AAGTGCAAACGTTTTCGTAA, TTACGCAAACGGTTGCGTTA, TTGCGCAAACGATTGCACAA

Regulated gene orthologs, most conserved first:
- malM (4-alpha-glucanotransferase (amylomaltase) (EC 2.4.1.25)): 13 of 15 genomes (SPy1292, SP_2107, SAG1439, SMU.1565, SUB1141, str1013, smi_0134, SSA_2266, SSU05_2132, SGO_0105, SDEG_1293, Sez_1255, GALLO_1397)
- malP (Maltodextrin phosphorylase (EC 2.4.1.1)): 13 of 15 genomes (SPy1291, SP_2106, SAG1438, SMU.1564, SUB1140, str1012, smi_0135, SSA_2265, SSU05_0394, SGO_0106, SDEG_1292, Sez_1254, GALLO_1396)
- ptsG (PTS system glucose-specific EIICBA component (EC 2.7.1.69)): 12 of 15 genomes (SPy1986, SP_0758, SAG1959, SMU.2047, SUB0236, smi_1404, SSA_1809, SSU05_0397, SGO_0505, SDEG_0222, Sez_1783, GALLO_0149)
- rgfB (Exodeoxyribonuclease III (EC 3.1.11.2)): 11 of 15 genomes (SPy1985, SAG1958, SMU.2046c, SUB0237, smi_1403, SSA_1808, SSU05_0396, SGO_0506, SDEG_0223, Sez_1782, GALLO_0150)
- malR (Maltose utilization transcriptional regulator MalR, LacI family): 10 of 15 genomes (SPy1293, SAG1440, SMU.1566, SUB1142, str1014, SSA_2267, SSU05_2137, SGO_0100, Sez_1256, GALLO_1398)
- malE (Maltose/maltodextrin ABC transporter, substrate-binding protein): 10 of 15 genomes (SPy1294, SAG1441, SMU.1568, SUB1143, LACR_1853, L128695, SSA_1298, SDEG_1296, Sez_1257, GALLO_1399)
- malF (Maltose/maltodextrin ABC transporter, permease protein 1): 10 of 15 genomes (SPy1295, SAG1442, SMU.1569, SUB1144, LACR_1854, L128696, SSA_1299, SDEG_1297, Sez_1258, GALLO_1400)
- malG (Maltose/maltodextrin ABC transporter, permease protein 2): 10 of 15 genomes (SPy1296, SAG1443, SMU.1570, SUB1145, LACR_1855, L128697, SSA_1300, SDEG_1298, Sez_1259, GALLO_1401)
- pulA (Pullulanase (EC 3.2.1.41)): 8 of 15 genomes (SPy1972, SP_0268, SAG1216, smi_1848, SSA_0453, SDEG_0237, Sez_0820, GALLO_1462)
- dexB (Glucan 1,6-alpha-glucosidase (EC 3.2.1.70)): 6 of 15 genomes (SPy1973, SP_0342, SAG1924, smi_1761, Sez_1771, GALLO_0196)
- amyA2 (Cytoplasmic alpha-amylase (EC 3.2.1.1)): 5 of 15 genomes (SP_1382, smi_0750, SSA_1024, SGO_1075, GALLO_1043)
- malX (Maltose/maltodextrin ABC transporter, substrate-binding protein): 4 of 15 genomes (SP_2108, smi_0133, SSU05_2133, SGO_0104)
- malC (Maltose/maltodextrin ABC transporter, permease protein 1): 4 of 15 genomes (SP_2109, smi_0132, SSU05_2134, SGO_0103)
- malD (Maltose/maltodextrin ABC transporter, permease protein 2): 4 of 15 genomes (SP_2110, smi_0131, SSU05_2135, SGO_0102)
- nepU (Neopullulanase (EC 3.2.1.135)): 4 of 15 genomes (LACR_1852, L128694, smi_1104, SGO_1351)
- pulA2 (Pullulanase (EC 3.2.1.41)): 2 of 15 genomes (SSA_2268, SSU05_2138)
- malA (Maltodextrose utilization protein MalA): 2 of 15 genomes (SSU05_2136, SGO_0101)

Regulog: MalR - Streptococcaceae
Biological process: Maltose utilization; Maltodextrin utilization
Effector: Maltose
Regulator family: LacI
